# NsrR regulon

Organism: Acidovorax avenae subsp. citrulli AAC00-1
Source: RegPrecise 3
Regulator type: Transcription factor
Regulation mode: repressor
Size: 3 genes in 2 operons
Method: comparative genomics reconstruction; positions are relative to the first gene's start codon

Regulated operons:
Operon nsrR
  Site: GATGAATATTTTATGCAAT at -66 (score 5.2)
  nsrR (Aave_1572): Nitrite-sensitive transcriptional repressor NsrR
Operon dnrN-PF01152
  Site: ATTGCATAAAATATTCATC at -44 (score 5.2)
  dnrN (Aave_1571): Nitric oxide-dependent regulator DnrN or NorA
  PF01152 (Aave_1570): Truncated hemoglobin

Biological process: Nitrosative stress response
Effector: Nitric oxide
Regulator family: Rrf2
Regulator locus tag: Aave_1572
Regulog: NsrR - Comamonadaceae
